Organism: Homo sapiens

Regulation collected from pathway and interaction resources:
LAG3 (Lymphocyte activation gene 3 protein) inhibits [this complex] [SIGNOR; PMID 35413245]

Target: CHEBI:166824+CHEBI:53000+HLA-DRA+HLA-DRB3
Identifier: complex of CHEBI:166824_CHEBI:53000_P01903_P79483